The Putative Auxiliary Aromatic Acid Exporter (AaeX) Family (TC 8.A.48)
============================================================

Transporter Classification Database family. Class 8: Accessory Factors Involved in Transport; subclass 8.A: Auxiliary transport proteins. 8 transport systems.

8.A.48.1.1  DUF1656 protein, YdhI or AaeX1 of 78 aas and 2 TMSs. It's gene is in an operon with a gene encoding YdhK, a member of the ArAE family (2.A.85) in the gene order ydhI - ydhJ (MFP; 8.A.1) - ydhK.
  Example: YdhI of E. coli [Proteobacteria]
  Protein: G4PZW1 - Putative inner membrane protein - Escherichia coli O7:K1 str. CE10 - 2 TMS

8.A.48.1.2  AaeX homologue of 90 aas and 2 TMSs
  Example: AaeX2 of E. coli [Proteobacteria]
  Protein: D7XN98 - Protein AaeX - Escherichia coli MS 84-1 - 2 TMS - Cell membrane / Multi-pass membrane protein

8.A.48.1.3  AaeX (YhcR or YdhI) homologue of 67 aas and 2 TMSs
  Example: AaeX of E. coli [Proteobacteria]
  Protein: E1PFW8 - Protein AaeX - Escherichia coli OR:K5:H- (strain ABU 83972) - 2 TMS - Cell membrane / Multi-pass membrane protein

8.A.48.1.4  AaeX homologue of 67 aas and 2 TMSs
  Example: AaeX of Azospirillum brasilense [Proteobacteria]
  Protein: G8ATL2 - Uncharacterized protein - Azospirillum brasilense Sp245 - 2 TMS

8.A.48.1.5  AaeX of 67 aas and 2 TMSs.
  Example: AaeX of Pectobacterium atrosepticum [Proteobacteria]
  Protein: aaeX (Q6DAH6) - Protein AaeX - Pectobacterium atrosepticum (strain SCRI 1043 / ATCC BAA-672) (Erwinia carotovora subsp. atroseptica) - 2 TMS - Cell membrane / Multi-pass membrane protein

8.A.48.1.6  AaeX of 66 aas and 2 TMSs
  Example: AaeX of Pseudomonas syringae [Proteobacteria]
  Protein: Q887R7 - Uncharacterized protein - Pseudomonas syringae pv. tomato (strain DC3000) - 2 TMS

8.A.48.1.7  AaeX homologue
  Example: AaeX of Methylobacterium sp. [Proteobacteria]
  Protein: I9WSV7 - Uncharacterized protein - Methylobacterium sp. GXF4 - 2 TMS

8.A.48.1.8  DUF1656 domain protein of 65 aas and 2 TMSs.
  Example: DUF1656 protein of Verrucomicrobia bacterium
  Protein: MBV8416225 - MBV8416225.1 DUF1656 domain-containing protein - Verrucomicrobia bacterium - 2 TMS